NAA80 (N-acetyltransferase 6 (GCN5-related))
Signalling relations curated in SPIKE. Organism: Homo sapiens.

Interacts with: EMG1 (Y2H) [PMID 16169070, 17145710]